MNXR175479: glucuronokinase

Reaction: 1-phospho-alpha-D-glucuronate + H(+) + ADP = aldehydo-D-glucuronate + ATP
Mass and charge balanced.
Compounds:
- 1-phospho-alpha-D-glucuronate (MNXM1103867; chebi:57897), C6H8O10P, charge -3, SMILES O=C([O-])[C@H]1O[C@H](OP(=O)([O-])[O-])[C@H](O)[C@@H](O)[C@@H]1O
- H(+) (MNXM1; mnx:PROTON), H, charge 1, SMILES [H+]
- ADP (MNXM40333; chebi:456216), C10H12N5O10P2, charge -3, SMILES NC1=NC=NC2=C1N=CN2[C@@H]1O[C@H](COP(=O)([O-])OP(=O)([O-])[O-])[C@@H](O)[C@H]1O
- aldehydo-D-glucuronate (MNXM147428; chebi:142686), C6H9O7, charge -1, SMILES O=C[C@H](O)[C@@H](O)[C@H](O)[C@H](O)C(=O)[O-]
- ATP (MNXM3; chebi:30616), C10H12N5O13P3, charge -4, SMILES NC1=NC=NC2=C1N=CN2[C@@H]1O[C@H](COP(=O)([O-])OP(=O)([O-])OP(=O)([O-])[O-])[C@@H](O)[C@H]1O
EC numbers: 2.7.1.43 (glucuronokinase)

The same reaction in each source database:
- ModelSEED rxn19822 (glucuronokinase; ATP:D-glucuronate 1-phosphotransferase; GLUCURONOKINASE-RXN.c; glucurono-glucuronokinase; glucuronokinase (phosphorylating)): ATP + GLUCURONATE = ADP + H+ + 1-Phospho-alpha-D-glucuronate
